22-oxo-behenoyl-CoA (cpd32835) in ModelSEED biochemistry

formula C43H72N7O18P3S, charge -4, mass 1100.059; SMILES CC(C)(COP(=O)([O-])OP(=O)([O-])OC[C@H]1O[C@@H](n2cnc3c(N)ncnc32)[C@H](O)[C@@H]1OP(=O)([O-])[O-])[C@@H](O)C(=O)NCCC(=O)NCCSC(=O)CCCCCCCCCCCCCCCCCCCCC=O; InChIKey DROSANFEMLESIE-GNSUAQHMSA-J

Synonyms: 22-oxo-docosanoyl-CoA

MetaCyc CPD-17633

Formed in:
- NADP + 22-hydroxy-docosanoyl-CoA <=> NADPH + H+ + 22-oxo-behenoyl-CoA (rxn44768)
Consumed in:
- H2O + NADP + 22-oxo-behenoyl-CoA => NADPH + 2 H+ + 22-carboxy-docosanoyl-CoA (rxn44416)